α-cyclopiazonate biosynthesis

Organisms with evidence: Aspergillus flavus, Aspergillus oryzae
Source: MetaCyc
The source copy stores no step order; order and directions below are inferred from shared metabolites.

Steps:
1. acetyl-CoA + malonyl-CoA + a soluble [acyl-carrier protein] + H+ => an acetoacetyl-[acp] + 2 coenzyme A + CO2 (EC 2.3.1.-; RXN-15810)
   enzyme: [acyl-carrier-protein]-S-acyl-S-malonyltransferase [Aspergillus flavus], encoded by CpaS (C9K4U2)
   enzyme: [acyl-carrier-protein]-S-acyl-S-malonyltransferase [Aspergillus oryzae], encoded by CpaA (B6F209)
   follows step 2
2. an acetoacetyl-[acp] + L-tryptophan + ATP => cyclo-acetoacetyl-L-tryptophan + AMP + diphosphate + a soluble [acyl-carrier protein] + 2 H+ (EC 6.3.2.-; RXN-15811)
   enzyme: cAATRP synthetase [Aspergillus flavus], encoded by CpaS (C9K4U2)
   enzyme: cAATRP synthetase [Aspergillus oryzae], encoded by CpaA (B6F209)
3. prenyl diphosphate + cyclo-acetoacetyl-L-tryptophan => β-cyclopiazonate + diphosphate (EC 2.5.1.-; RXN-15812)
   enzyme: cyclo-acetoacetyl-L-tryptophan dimethylallyltransferase [Aspergillus oryzae], encoded by CpaD (F5HN73); inhibited by Cu2+, Zn2+
4. an oxidized unknown electron carrier + β-cyclopiazonate => a reduced unknown electron carrier + α-cyclopiazonate (EC 1.21.99.1; BETA-CYCLOPIAZONATE-DEHYDROGENASE-RXN)
   enzyme: β-cyclopiazonate oxidocyclase IV, gene not recorded; inhibited by α-cyclopiazonate (competitive)
   enzyme: β-cyclopiazonate oxidocyclase [Aspergillus oryzae], encoded by CpaO (F5HN72)
   enzyme: β-cyclopiazonate oxidocyclase III, gene not recorded; inhibited by α-cyclopiazonate (competitive)
   enzyme: β-cyclopiazonate oxidocyclase V, gene not recorded; inhibited by α-cyclopiazonate (competitive)
   enzyme: β-cyclopiazonate oxidocyclase I, gene not recorded; inhibited by α-cyclopiazonate (competitive)
   enzyme: β-cyclopiazonate oxidocyclase II, gene not recorded; inhibited by α-cyclopiazonate (competitive)

Genes (4): CpaS, CpaA, CpaD, CpaO

Identifier: PWY-7555
Synonyms: α-cyclopiazonate biosynthesis
Pathway class: Alkaloid Biosynthesis
Expected taxonomic range: Aspergillaceae; Fungi
